SLC1A1: pathway-derived functional interactions
Reactome functional interaction network. Organism: Homo sapiens.

SLC1A1 is inhibited by (-) [inhibition] ARL6IP5.